Aldose reductase (Uncharacterized protein, CELE_Y39G8B.1, UniProt Q9NAI5)

Organism: not recorded

Reactions catalysed:
Propylene glycol + NADP <= Hydrogen Ion + NADPH + Lactaldehyde
Dyspropterin + NADP => 6-Lactoyltetrahydropterin + NADPH